Regulon: ACE2 regulon (part 2 of 2)
Species: Candida albicans SC5314
Database: YEASTRACT+
Systematic name: CR_07440W_A
Product: DNA-binding transcription factor
Targets: 3560 genes: 362 with DNA binding evidence, 3412 with expression evidence, 214 with both
Sign: positive means that the factor raises the gene's expression

TES1, THG1, THR4, THS1, TIF, TIF11, TIF3, TIF34, TIF4631, TIF5, TIM13, TIM54, TIM9, TLO13, TLO16, TLO4, TLO7, TLO8, TMA19, TOA2, TOK1, TOM20, TOM22, TOM7, TOP2,
TPK1, TPT1, TRK1, TRM2, TRM9, TRY3, TSC2, TSR1, TSR2, TUF1, TYS1, UAP1, UBA4, UBI4, UBP6, UGT51C1, UME6, URA2, URA5, URA7, URK1, USO1, UTP13, UTP15, UTP18,
UTP20, UTP21, UTP4, UTP5, UTP8, UTP9, YAH1, YDJ1, YHB5, YHM1, YIM1, YMC1, YME1, YMX6, YPD1, YRB1, YTM1, YVH1, ZCF20, ZCF32, ZCF39, ZCF4, ZNC1, ZPR1, ZUO1,
tS(GCU)1, tS(GCU)2, tY(GUA)3, C1_04250C_A, C1_06140C_A

RNA-seq analysis - WT vs TF Deletion (indirect evidence; PMID 32817109). Strain SC5314. Condition: Grown in YPD until exponential phase at 30 ºC. Transcription factor gene deletion. Genes positively regulated (948):
AAT21, ABC1, ABP140, ACE2, ACH1, ACO1, ADAEC, ADE4, ADE8, ADH2, ADO1, AFG1, VIP1, AGP2, ALS1, AMN1, AOX1, AOX2, AQY1, ARD, ARG1, ARG5,6, ARG8, ARG83, ARO3,
ARX1, ASG1, ASH1, ASR1, ATF1, ATM1, ATO1, ATP14, ATP18, ATP20, ATP7, AUR1, BMS1, BRE1, BRG1, BUD21, BUD22, BUD23, C1_00100C_A, C1_00190C_A, C1_00450C_A, C1_00470C_A, C1_00540C_A, C1_01090C_A, C1_01130W_A,
C1_01160C_A, C1_01490W_A, C1_01510W_A, C1_01620C_A, C1_02210W_A, C1_02320C_A, C1_02450C_A, PMP5, C1_02850W_A, C1_02890C_A, C1_02900C_A, C1_03040W_A, C1_03660W_A, C1_03790C_A, C1_03830C_A, IFD1, C1_04040C_A, C1_04350C_A, C1_04360C_A, C1_04470C_A, C1_04510W_A, C1_04640W_A, C1_04710C_A, C1_05160C_A, C1_05230W_A,
C1_05280W_A, C1_05360C_A, C1_05420W_A, C1_05490C_A, C1_05830W_A, C1_05920W_A, C1_05930C_A, C1_05990C_A, C1_06440C_A, C1_06540C_A, C1_06640C_A, KIN28, C1_06760C_A, C1_06800W_A, C1_06830W_A, C1_06980C_A, C1_07130C_A, C1_07150W_A, C1_07220W_A, C1_07570C_A, C1_07660W_A, C1_07790C_A, C1_07950C_A, C1_07960W_A, C1_07980C_A,
C1_07990C_A, C1_08630W_A, C1_08900W_A, C1_08930C_A, C1_09040C_A, C1_09300C_A, C1_09310C_A, C1_09320C_A, C1_09330W_A, C1_09440W_A, C1_09710C_A, C1_09780C_A, C1_09790C_A, C1_09910C_A, C1_10060C_A, C1_10170W_A, C1_10250C_A, C1_10580C_A, C1_10880W_A, C1_10950C_A, C1_10970W_A, C1_11000C_A, C1_11100W_A, C1_11200W_A, C1_11280W_A,
C1_11320C_A, C1_11690W_A, C1_11950W_A, CWP419, C1_12000C_A, C1_12350W_A, C1_12440W_A, C1_12570C_A, C1_12680W_A, C1_12720C_A, C1_12820C_A, C1_12910W_A, C1_12920C_A, C1_13130C_A, C1_13240W_A, C1_13250W_A, C1_13370W_A, C1_13390W_A, C1_13500C_A, C1_13810W_A, C1_13820C_A, SMF13, ZMS1, C1_14080W_A, AEP3,
C2_00090W_A, HMA1, C2_00390C_A, C2_00400C_A, C2_00410C_A, C2_00600C_A, C2_00810C_A, C2_00940W_A, C2_01040W_A, C2_01050W_A, C2_01060C_A, C2_01070W_A, C2_01190C_A, C2_01750C_A, C2_01960C_A, C2_02120W_A, C2_02300W_A, C2_02390W_A, VAM6, C2_02540W_A, C2_02570W_A, C2_02580W_A, C2_02630W_A, C2_02710C_A, C2_02820C_A,
C2_03000C_A, C2_03570C_A, C2_03700W_A, SMX2, C2_04070C_A, C2_04080W_A, C2_04120C_A, C2_04180C_A, C2_04400W_A, C2_04450W_A, C2_04570W_A, C2_05080C_A, C2_05160C_A, C2_05300C_A, C2_05750W_A, C2_05760C_A, C2_05770W_A, C2_05840W_A, C2_05900W_A, C2_05980C_A, C2_06200C_A, C2_06400C_A, C2_06440C_A, C2_06520C_A, C2_06610C_A,
C2_06660W_A, C2_06800C_A, C2_06850W_A, C2_07080C_A, C2_07110C_A, C2_07390C_A, C2_07410W_A, C2_07980W_A, C2_08060W_A, C2_08180C_A, C2_08330W_A, C2_08700C_A, C2_08910C_A, C2_08920W_A, C2_09050C_A, C2_09310C_A, PPR11, C2_09500W_A, C2_09570C_A, C2_09660W_A, C2_09820W_A, C2_09830C_A, C2_09870W_A, C2_09880C_A, C2_10070W_A,
MET32, MIG2, C2_10730W_A, C2_10740C_A, C2_10810W_A, C2_10820C_A, C3_00230C_A, C3_00360W_A, C3_00500C_A, C3_00510W_A, C3_01120W_A, C3_01150C_A, C3_01430W_A, C3_01560W_A, C3_01690W_A, C3_02020W_A, C3_02040C_A, C3_02350W_A, C3_02720W_A, C3_02870C_A, C3_02930W_A, C3_03080W_A, C3_03130C_A, C3_03190C_A, C3_03270W_A,
C3_03370C_A, C3_03740W_A, C3_03770C_A, C3_03840C_A, C3_03980C_A, C3_04120C_A, C3_04230W_A, C3_04260W_A, C3_04370C_A, SNU13, C3_04510W_A, C3_04870W_A, NUS1, C3_05060W_A, C3_05140C_A, C3_05160C_A, C3_05250C_A, C3_05280C_A, C3_05800W_A, C3_05900W_A, C3_06110C_A, C3_06160C_A, C3_06370C_A, C3_06390W_A, C3_06520C_A,
C3_06760W_A, C3_06830C_A, C3_07070C_A, C3_07170C_A, C3_07280C_A, C3_07290W_A, EVP1, C3_07550C_A, C3_07600W_A, C3_07650C_A, RAD4, C3_07800C_A, C3_07900C_A, C4_00100C_A, C4_00330C_A, C4_00490W_A, C4_00740W_A, C4_00750C_A, C4_00810C_A, C4_00860C_A, C4_00940W_A, SMF11, C4_01300W_A, C4_02080W_A, C4_02090C_A,
HQD2, C4_02720C_A, C4_02740W_A, C4_02820W_A, C4_02850W_A, C4_02920W_A, C4_02930W_A, C4_03140C_A, C4_03150W_A, C4_03300C_A, CPD2, C4_03700W_A, C4_03720C_A, C4_03730C_A, C4_03740W_A, C4_03750C_A, C4_03830W_A, C4_04520W_A, OMA1, C4_04720W_A, C4_04810C_A, C4_05010W_A, C4_05230C_A, C4_05260W_A, C4_05330C_A,
C4_05400C_A, C4_05440C_A, C4_05650W_A, C4_05730W_A, C4_06200W_A, C4_06210C_A, SYF1, C4_06430C_A, C4_06620C_A, C4_06670W_A, C4_06770W_A, C4_06790W_A, C4_07040W_A, BRR2, C4_07140W_A, C4_07150W_A, C5_00260W_A, C5_00310C_A, C5_00600C_A, C5_00760W_A, C5_01430C_A, C5_01490C_A, C5_01610W_A, C5_01710C_A, C5_01900C_A,
C5_01960C_A, C5_01990W_A, C5_02010C_A, C5_02040W_A, C5_02070C_A, C5_02130W_A, C5_02590C_A, C5_03150W_A, C5_03470C_A, C5_03640W_A, C5_03700C_A, C5_03770C_A, C5_03850W_A, C5_03870C_A, C5_03920C_A, C5_04030W_A, CWC25, C5_04120C_A, C5_04480C_A, C5_04720C_A, C5_04840C_A, C5_04860C_A, C5_04910W_A, C5_04980W_A, C5_04990W_A,
C5_05130C_A, C5_05340W_A, C6_00800C_A, C6_00810C_A, C6_00930C_A, C6_01040C_A, C6_01450C_A, C6_01490C_A, C6_01590W_A, C6_01890C_A, C6_01940W_A, CMI1, C6_02150C_A, C6_02210W_A, C6_02230W_A, C6_02290C_A, C6_02350C_A, C6_02380W_A, C6_02640C_A, C6_02800W_A, C6_02900C_A, C6_03050C_A, C6_03070C_A, C6_03180C_A, EMF1,
C6_03210C_A, C6_03220W_A, C6_03240W_A, C6_03370W_A, C6_03380W_A, C6_03440W_A, C6_03540W_A, C6_04530C_A, C7_00160C_A, C7_00190W_A, C7_00200W_A, C7_00310C_A, C7_00330C_A, C7_00490C_A, C7_00500W_A, C7_00770W_A, C7_00810W_A, C7_01030C_A, MSC3, C7_01170C_A, MDM12, C7_01380W_A, C7_01430C_A, C7_01510W_A, C7_01680C_A,
C7_01690W_A, MCP1, C7_01910C_A, C7_01960W_A, C7_02090C_A, C7_02220C_A, C7_02260W_A, C7_02310C_A, C7_02340C_A, C7_02350C_A, C7_02480W_A, C7_03310W_A, C7_03400C_A, C7_03500W_A, C7_03560W_A, C7_03590C_A, C7_03850W_A, C7_03970C_A, C7_04140C_A, CAN1, CAR1, CAT8, CCC1, CDA2, CDH1,
CDR1, CDR2, CEF1, CHA1, CHO1, CHO2, CHR1, CHT3, CIC1, CIT1, CLB2, CNS1, CPA1, CPA2, CRC1, CRD2, CRH11, CRZ1, CR_00290W_A, CR_00340C_A, CR_00460C_A, VHR1, CR_00810W_A, CR_01220W_A, CR_01440C_A,
CR_01600C_A, PRP24, CR_01710W_A, CR_01780W_A, CR_01950W_A, CR_02030C_A, CR_02060W_A, CR_02120C_A, CR_02420W_A, CR_02510W_A, CR_02550C_A, CR_02880W_A, CR_02890C_A, CR_02940C_A, MRP21, CR_03190C_A, CR_03200C_A, CR_03310C_A, CR_03320C_A, CR_03360W_A, CR_03530W_A, CR_03580C_A, CR_03940W_A, CR_04110W_A, CR_04150W_A,
CR_04160C_A, CR_04170W_A, CR_04240C_A, CR_04270C_A, CR_04300W_A, CR_04370W_A, CR_04500C_A, CR_04600W_A, CR_04710W_A, CR_04750W_A, CR_04820W_A, CR_04830C_A, CR_04870C_A, CR_04920W_A, CR_05160C_A, CR_05330W_A, CR_05350W_A, CR_05450C_A, CR_05480W_A, CR_05550C_A, MDM36, CR_06040W_A, CR_06230W_A, CR_06330C_A, CR_06450W_A,
CR_06500C_A, CR_06510W_A, ICE2, CR_06650C_A, CR_06680C_A, CR_06790C_A, CR_06820W_A, CR_07020W_A, CR_07030C_A, CR_07170W_A, CR_07200W_A, CR_07370W_A, SMB1, DBP6, CR_07940W_A, CR_08110W_A, CR_08130W_A, CR_08450C_A, CR_08500W_A, CR_08580C_A, CR_08610W_A, CR_08680C_A, CR_08720W_A, CR_08830W_A, CR_08880C_A,
SLP3, CR_09110C_A, CR_09460C_A, CR_09560C_A, CR_09570W_A, CR_09740W_A, CR_09800C_A, GNP2, CR_10140W_A, CR_10170C_A, CR_10260W_A, CR_10410C_A, CR_10420W_A, CR_10430C_A, CR_10470C_A, BPL1, CR_10630W_A, CSM1, CR_10750C_A, CR_10830C_A, CSE4, CSI2, CSR1, CTN1, CTN3,
CUP9, CYB2, CYC3, CZF1, DAO2, DAP2, DBP2, DBP3, DBP7, DBP8, DDR48, DED1, DIM1, DIP2, DIP5, DOT4, DOT6, DPP2, DPP3, DRS1, DSE1, ECM1, ECM21, ECM42, ELF1,
ELP3, ENG1, ENP1, ENP2, ERB1, ERF1, ERG2, ERG25, EST1, FAD3, FAL1, FAR1, FCY21, FCY23, FDH1, FEN1, FET99, FGR3, FGR41, FGR46, FGR50, FHL1, FLO8, FMO1, FMP45,
FRP3, FTR2, FUM12, FUR4, FYV5, GAL1, GAL10, GAL102, GAL4, GAL7, GAP2, GAP6, GDH2, GLG2, GLN3, GNP1, GNP3, GPR1, GTT13, GUA1, GUT1, GUT2, HAK1, HAP41, HAP42,
HBR3, HCA4, HEM3, HGH1, HGT1, HGT10, HGT14, HGT16, HGT17, HGT19, HGT2, HGT4, HGT8, HIT1, HNM1, HPD1, HRQ2, HRR25, HSP30, HSP31, HXT5, ICL1, IDH2, IDP2, IMP4,
IRO1, ISA1, ISU1, ITS1, ITS2, JEN1, JEN2, JIP5, KAR4, KGD1, KGD2, KRE30, KRR1, KTI11, KTI12, LAP4, LAS1, LEU1, LEU3, LEU5, LIG1, LIP3, LSC1, LSC2, LTV1,
LYP1, MAK16, MAK21, MAK5, MCR1, MCT1, MDG1, MDJ2, MDM34, MEC3, MET3, MEU1, MIG1, MIR1, MIS12, MIT1, MLS1, MOH1, MPP10, MRS4, MRS7, MRT4, MSO1, MSS116, MTG1,
MTG2, MTM1, MUP1, NAN1, NCE102, NCE103, NCS2, NDE1, NDH51, NEP1, NIP7, NMA111, NMD3, NMD5, NOC2, NOC4, NOG1, NOG2, NOP1, NOP13, NOP14, NOP15, NOP4, NOP5, NOP6,
NOP8, NRG1, NRP1, NSA1, NSA2, NUO2, OAC1, OPT1, OPT2, OPT3, OPT6, ORM1, OSM2, PCK1, PCL5, PDA1, PDB1, PDC2, PDE1, PDE2, PDK2, PDX1, PES1, PET127, PET9,
PEX3, PEX4, PGA38, PGA48, PGA57, PGA60, PIR1, PMC1, POL5, POP3, POP4, PPG1, PPR1, PRP8, PRS1, PRS5, PST1, PST2, PTC6, PTC8, PTP2, PTR22, PUS7, PUT1, PUT2,
PUT3, PWP1, PWP2, PXA1, PXA2, PYC2, QDR2, QDR3, RAT1, RBE1, RBR1, RCL1, RDN18, RDN58, REG1, REI1, REP1, REX2, RGT1, RHB1, RIA1, RIO2, RIX7, RKI1, RLI1,
RLP24, RMP1, RMS1, RNR3, ROD1, RPA12, RPA135, RPA190, RPA34, RPC19, RPC40, RPC53, RPF1, RPF2, RPL7, RPO41, RPP1, RRN11, RRN3, RRP15, RRP6, RRP8, RRP9, RRS1, RSM22,
RTG3, RXT3, SAC7, SAL6, SAP10, SAP2, SAS10, SCH9, SCR1, SCW11, SDA1, SEN2, SEO1, SET6, SFC1, SFP1, SGD1, SHA3, SIP5, SIT4, SLY41, SMF12, SMM1, SNM1, SNO1,
SNQ2, SOF1, SOK1, SOL1, SOU1, SOU2, SPB1, SPB4, SPR28, SRP40, SSF1, SSU1, SSY5, STD1, STP2, STP4, SUR7, SUT1, SVF1, SYS1, TEA1, TEC1, TES15, TNA1, TOP1,
TOS1, TRK1, TRM1, TRM2, TRP5, TRY5, TSR1, TSR2, TVP18, UGA4, UME7, URA2, URA3, URA7, UTP13, UTP15, UTP18, UTP20, UTP21, UTP22, UTP4, UTP5, UTP8, UTP9, VPS24,
WH11, WHI3, WOR3, WSC1, XOG1, XUT1, YAH1, YEA4, YNK1, YOR1, YTM1, YVH1, ZCF15, ZCF2, ZCF21, ZCF23, ZCF25, ZCF26, ZCF35, ZPR1, ZRT2, tE(UUC)7, tG(GCC)6

RNA-seq analysis - WT vs TF Deletion (indirect evidence; PMID 32817109). Strain SC5314. Condition: Induced to form hyphae with Spider medium for 4h at 37 ºC. Transcription factor gene deletion. Genes positively regulated (1193):
AAT21, AAT22, ABP1, ABP2, ACE2, ACF2, ACO1, ACS1, ADAEC, ADH1, ADH2, ADH3, ADH5, ADR1, AGT1, AGA1, AGE1, AHP1, AHP2, ALD5, ALD6, ALG7, ALG8, ALK8, ALP1,
ALS2, ALS4, ALT1, AMN1, AMS1, AOX1, APE2, APE3, APR1, AQY1, ARA1, ARE2, ARO10, ARO80, ARP2, ARP8, ASG1, ASH1, ASR1, ASR2, ASR3, ATC1, ATF1, ATO10, ATO2,
ATO6, ATP1, AYR1, BAT22, BET2, BGL22, BIG1, BIO2, BIO32, BLP1, BMH1, BMT6, BNI1, BOI2, BRE1, BRG1, BUD14, BUD2, BZZ1, C1_00310W_A, C1_00630W_A, C1_00790W_A, C1_00810W_A, TRI1, KRP1,
GAC1, C1_01290C_A, C1_01300W_A, C1_01360C_A, C1_01460W_A, C1_01490W_A, C1_01630W_A, C1_01710W_A, C1_01750W_A, C1_01840C_A, C1_01930W_A, C1_02060W_A, C1_02160W_A, C1_02210W_A, C1_02220C_A, C1_02270C_A, C1_02370C_A, C1_02440C_A, C1_02730W_A, RSC2, C1_02780W_A, C1_02800W_A, C1_02970W_A, C1_03050W_A, TCB3,
C1_03150C_A, C1_03430W_A, SIP3, C1_03510C_A, C1_03620C_A, C1_03660W_A, C1_03720C_A, C1_03870C_A, C1_03960C_A, IFD1, C1_04090C_A, C1_04200C_A, C1_04460C_A, C1_04470C_A, C1_04560W_A, C1_04580C_A, C1_04700C_A, C1_04860W_A, C1_04940C_A, C1_05160C_A, C1_05280W_A, C1_05670W_A, C1_05690C_A, C1_05830W_A, C1_05930C_A,
C1_06200W_A, C1_06250W_A, C1_06320W_A, C1_06340W_A, C1_06350W_A, C1_06500W_A, C1_06660W_A, C1_06820W_A, C1_06860W_A, C1_06920C_A, C1_06980C_A, C1_07100C_A, C1_07340W_A, C1_07590C_A, C1_07640C_A, C1_07650W_A, C1_07780W_A, C1_07860W_A, C1_07990C_A, OSH2, C1_08240C_A, C1_08490W_A, C1_08530W_A, C1_08610C_A, C1_08680C_A,
C1_08800W_A, C1_08860C_A, C1_08900W_A, C1_09000W_A, C1_09060C_A, C1_09300C_A, C1_09310C_A, C1_09610W_A, C1_09980C_A, C1_10090C_A, C1_10170W_A, C1_10240C_A, C1_10280C_A, C1_10320W_A, C1_10350C_A, C1_10360C_A, C1_10410W_A, C1_10440W_A, C1_10500W_A, C1_10510W_A, C1_10520W_A, TCB1, C1_10710C_A, C1_10810W_A, C1_10820C_A,
C1_11020W_A, C1_11080W_A, C1_11120C_A, C1_11140W_A, C1_11200W_A, C1_11280W_A, C1_11670W_A, YSF3, C1_11920W_A, C1_11950W_A, CWP419, C1_12140W_A, C1_12400C_A, C1_12430W_A, C1_12710C_A, C1_12720C_A, C1_12740W_A, C1_12830C_A, C1_12860C_A, C1_12870C_A, C1_12900W_A, C1_12910W_A, C1_13280C_A, CGA1, C1_13430C_A,
C1_13810W_A, SMF13, APL1, C1_14060W_A, C1_14430C_A, C1_14560C_A, C1_14580C_A, C2_00060C_A, C2_00180C_A, C2_00190C_A, PRP18, C2_00230W_A, C2_00490W_A, C2_00510W_A, C2_00550W_A, C2_00630C_A, C2_00740C_A, C2_00880W_A, C2_01040W_A, C2_01450C_A, C2_01650W_A, C2_01660C_A, C2_01680C_A, C2_01920C_A, C2_01960C_A,
C2_02000W_A, C2_02040W_A, C2_02050C_A, C2_02090W_A, C2_02390W_A, C2_02410W_A, VAM6, C2_02670C_A, C2_02840C_A, C2_03140C_A, C2_03210W_A, C2_03290W_A, C2_03340W_A, C2_03490C_A, C2_03800C_A, SNF6, C2_04000C_A, C2_04410W_A, C2_04480W_A, C2_04500W_A, C2_04620W_A, C2_05130W_A, C2_05380W_A, ECS2, C2_05560W_A,
C2_05580W_A, C2_05640W_A, OSH4, C2_05860C_A, C2_05990C_A, C2_06200C_A, CIS302, C2_06610C_A, C2_06630C_A, C2_06740W_A, ZTA1, C2_07080C_A, C2_07140W_A, C2_07250C_A, C2_07390C_A, C2_07440C_A, C2_07620W_A, C2_07630C_A, C2_07650C_A, C2_07690W_A, C2_07980W_A, C2_08060W_A, C2_08100W_A, C2_08260W_A, C2_08380C_A,
C2_08390W_A, C2_09420W_A, C2_09590C_A, C2_09650W_A, C2_09820W_A, C2_09960W_A, C2_09980W_A, C2_10000C_A, C2_10050W_A, C2_10070W_A, C2_10630W_A, C2_10650W_A, C2_10680W_A, C2_10870W_A, C3_00010C_A, C3_00050C_A, C3_00100W_A, C3_00120W_A, C3_00210C_A, C3_00230C_A, C3_00360W_A, C3_00440W_A, C3_00570C_A, C3_00590W_A, C3_00630W_A,
C3_00680C_A, C3_00730W_A, C3_00790W_A, EIS1, C3_00890C_A, C3_00910W_A, C3_01070C_A, C3_01130C_A, C3_01260C_A, C3_01280W_A, C3_01420C_A, C3_01510W_A, C3_01540W_A, C3_01660W_A, C3_01680C_A, C3_01690W_A, C3_01820W_A, PAL1, C3_01900C_A, C3_02140C_A, C3_02250C_A, C3_02260C_A, C3_02360C_A, C3_02620C_A, C3_02720W_A,
C3_02750W_A, C3_02990C_A, C3_03080W_A, C3_03150W_A, C3_03160C_A, C3_03210W_A, C3_03370C_A, C3_03410C_A, C3_03440C_A, C3_03460C_A, C3_03570C_A, C3_03670W_A, C3_03680W_A, C3_04130W_A, C3_04410C_A, C3_04420W_A, C3_04540C_A, C3_05080W_A, C3_05090C_A, C3_05250C_A, C3_05300C_A, C3_05320W_A, C3_05380W_A, C3_05450C_A, C3_05760W_A,
C3_05850W_A, C3_05990C_A, C3_06040W_A, C3_06140W_A, C3_06710W_A, C3_06730W_A, C3_06860C_A, C3_06990W_A, C3_07100C_A, C3_07170C_A, C3_07280C_A, C3_07330W_A, C3_07450C_A, EVP1, C3_07540C_A, HIR3, C3_07740W_A, C3_07760C_A, C3_07840C_A, C3_07850W_A, VMA6, C4_00080C_A, C4_00190W_A, C4_00250W_A, C4_00260W_A,
C4_00420C_A, C4_00680W_A, YPP1, C4_00910C_A, C4_00920C_A, SMF11, C4_01020C_A, C4_01280C_A, C4_01300W_A, C4_01310W_A, C4_01340W_A, C4_01510W_A, C4_01830C_A, C4_01950W_A, HQD2, C4_02340W_A, C4_02400C_A, C4_02420C_A, C4_02620C_A, C4_03000C_A, C4_03050C_A, C4_03130W_A, C4_03310C_A, C4_03370C_A, C4_03960W_A,
C4_03990C_A, C4_04020C_A, C4_04120C_A, C4_04140W_A, C4_04190C_A, C4_04200C_A, C4_04230W_A, C4_04250W_A, C4_04400C_A, SAK1, C4_04620C_A, PIS1, C4_05390W_A, C4_05440C_A, C4_05580C_A, C4_05590W_A, SEG1, C4_05730W_A, C4_05740C_A, C4_05900C_A, C4_06280C_A, C4_06420W_A, C4_06660W_A, C4_06670W_A, C4_06740C_A,
C4_07040W_A, C5_00090C_A, C5_00100C_A, C5_00140C_A, C5_00330C_A, C5_00390C_A, C5_00400C_A, DNF2, C5_00580W_A, C5_00600C_A, C5_01230C_A, C5_01300C_A, C5_01350W_A, C5_01420W_A, C5_01530C_A, C5_02110W_A, C5_02320C_A, C5_02500C_A, C5_02510C_A, C5_02780W_A, C5_03140C_A, C5_03210C_A, C5_03260C_A, C5_03510C_A, C5_03770C_A,
C5_03840W_A, C5_03940C_A, C5_03950W_A, C5_04030W_A, C5_04050W_A, C5_04260W_A, C5_04300C_A, C5_04310W_A, C5_04460C_A, C5_04470C_A, C5_04890C_A, C5_05070W_A, C5_05200C_A, C5_05510C_A, C6_00080C_A, C6_00210W_A, C6_00230W_A, C6_00240C_A, C6_00250W_A, C6_00430C_A, C6_00540W_A, C6_00660C_A, C6_00710W_A, C6_00730W_A, C6_00890W_A,
AIP5, C6_00930C_A, C6_00940C_A, C6_01020W_A, C6_01350W_A, C6_01360W_A, C6_01450C_A, C6_01470W_A, C6_01520W_A, PMP1, C6_01550C_A, GBU1, C6_01950C_A, C6_02030C_A, CMI1, C6_02200C_A, C6_02210W_A, C6_02280W_A, C6_02300C_A, C6_02310W_A, C6_02450W_A, C6_02490C_A, C6_02530C_A, C6_02560W_A, VPS9,
C6_02650C_A, C6_02660C_A, C6_02760W_A, C6_02940C_A, C6_02950C_A, C6_02980C_A, C6_03050C_A, C6_03150C_A, C6_03240W_A, C6_03260W_A, C6_03310W_A, C6_03320W_A, C6_03330C_A, C6_03820C_A, C6_03880W_A, C6_03950C_A, C6_03960W_A, C6_03990C_A, C6_04100W_A, C6_04110W_A, C6_04140C_A, C6_04190C_A, C6_04280W_A, C6_04400W_A, C6_04410C_A,
C6_04480C_A, C7_00060C_A, C7_00130W_A, C7_00150W_A, C7_00190W_A, C7_00310C_A, C7_00340C_A, C7_00380W_A, C7_00590W_A, C7_00630C_A, INP52, C7_00790W_A, C7_00880C_A, C7_00910C_A, C7_00920C_A, C7_01100C_A, C7_01320W_A, C7_01380W_A, C7_01430C_A, C7_01670W_A, C7_01680C_A, C7_02520W_A, C7_02530C_A, C7_03030W_A, C7_03160W_A,
C7_03240W_A, C7_03470W_A, C7_03560W_A, C7_03580C_A, C7_03680W_A, C7_03730C_A, C7_03820C_A, C7_03830C_A, C7_03860W_A, C7_04000W_A, C7_04280C_A, C7_04310C_A, CAN3, CAP4, CAR1, CAR2, CAS5, CAT1, CBF1, CBK1, CCC1, CCN1, CCP1, CDC19, CDC21,
CDC54, CDC55, CDC6, CDC68, CDC73, CDR4, CGR1, CHL4, CHS6, CHT1, CHT2, CHT3, CIP1, CIRT4B, CLB2, CLB4, CMK1, COF1, COQ4, COQ6, CPY1, CRD2, CRH11, CRM1, CRN1,
CR_00350W_A, CR_00470W_A, CR_00600C_A, CR_00830W_A, CR_00910W_A, CR_01220W_A, CR_01820W_A, BIO3, FRK1, CR_02260C_A, CR_02390W_A, CR_02670C_A, CR_02680W_A, CR_02780W_A, CR_02800C_A, CR_02880W_A, CR_03000C_A, CR_03190C_A, CR_03410W_A, CR_03470W_A, CR_03530W_A, CR_03580C_A, CR_03620C_A, CR_03780C_A, CR_04120C_A,
CR_04280C_A, CR_04460C_A, CR_04490C_A, CR_04680C_A, CR_04760C_A, CR_04770C_A, CR_04940W_A, CR_05440W_A, CR_05480W_A, MDM36, CR_05750W_A, CR_05860W_A, CR_05880W_A, CR_06010W_A, CR_06070W_A, CR_06140W_A, CR_06170W_A, CR_06250W_A, CR_06260W_A, CR_06290C_A, CR_06380C_A, HRD1, CR_06500C_A, CR_06510W_A, CR_06570C_A,
CR_06580W_A, CR_06600C_A, ICE2, CR_06690C_A, SPC97, CR_06770C_A, CR_06820W_A, CR_06850C_A, CR_06870C_A, CR_07140C_A, CR_07350W_A, CR_07680C_A, CR_07700W_A, CR_07740W_A, CR_08110W_A, CR_08170C_A, CR_08290W_A, CR_08430W_A, CR_08450C_A, CR_08610W_A, CR_08650C_A, CR_08670C_A, CR_08830W_A, CR_08880C_A, CR_08920W_A,
CR_08980C_A, CR_09010C_A, CR_09060W_A, CR_09070C_A, CR_09140C_A, CR_09150W_A, CR_09190C_A, UBC7, CR_09440C_A, CR_09490W_A, CR_09530C_A, CR_09590W_A, CR_09610C_A, CR_09620C_A, CR_09670C_A, CR_09700W_A, CR_09930W_A, CR_09990W_A, CR_10020C_A, CR_10130W_A, CR_10200W_A, PPP1, CR_10730C_A, CR_10770W_A, CR_10800C_A,
CSE4, CSH1, CSO99, CSP37, CTA3, CTA9, CTN1, CTN3, CUE5, CUP1, CWH8, CYB2, CYP1, DAL4, DAL5, DAL81, DAL9, DAM1, DAO1, DAP2, DBF4, DCK2, DCP2, DDR48, DEF1,
DES1, DLD1, DLD2, DNM1, DOS2, DOT5, DSE1, DUR7, EAF7, ECI1, ECM15, ECM331, ECM38, ECM4, ECM7, EFG1, EMC9, ENG1, ENO1, ERG10, ERG11, ERG24, ERG26, ERG27, ERG28,
ERG3, ERG4, ERG5, ERG7, ERG9, ESC4, ETR1, EXO70, FAA2-1, FAB1, FBA1, FBP1, FCR1, FDH1, FDH3, FET3, FGR17, FGR24, FGR28, FGR38, FGR41, FGR6-1, FGR6-10, FGR6-3, FGR6-4,
FLO9, FMO1, FMP27, FMP45, FOX2, FPG1, FRE7, FUR4, GAC2, GAD1, GAL102, GAL7, GCA1, GCA2, GCN4, GCY1, GDB1, GDI1, GGA2, GIN1, GIN4, GIT1, GIT3, GLC3, GLK1,
GLK4, GLN3, GLO1, GLO2, GLR1, GLT1, GND1, GOR1, GPA2, GPH1, GPM1, GPM2, GPX1, GRE2, GRE3, GRP2, GSL1, GSL2, GST3, GSY1, GTT11, GTT12, GTT13, GWT1, GYP1,
GYP2, HAL9, HAP42, HBR2, HCM1, HEM1, HEM14, HEX1, HGT10, HGT12, HGT13, HGT17, HGT18, HGT2, HGT8, HIS3, HMO1, BIO5, HNT1, HNT2, HOL2, HPA2, HPD1, HRT2, HSK3,
HSP104, HSP12, HSP30, HSP70, HST3, HST7, HSX11, HXK2, HXT5, HYR3, HYU1, IAH1, ICL1, IDP2, IFA21, IFD3, IFE1, IFE2, IFF11, IFF5, IFG3, IFI3, IFM3, ILV1, ILV5,
IML1, IMP2, INO1, IRO1, ISN1, IST2, ITS1, JEN1, JEN2, KAR9, KEM1, KIN2, KIP1, KIP4, LAP3, LAP4, LAP41, LCB4, LEU1, LIP3, LIP5, LIP6, LPG20, LPT1, LRO1,
LSP1, LTE1, LYS142, LYS5, MAF1, MBP1, MCD1, MCM1, MCR1, MSC7, MDG1, MDH1, MDH1-1, MDH1-3, MEA1, MED14, MED15, MED5, MEP2, MET16, MET4, MIG1, MIH1, MLS1, MNN21,
MNN24, MNR2, MNT4, MODF, MOH1, MON2, MRV5, MSH6, MSN4, MSO1, MSS11, MUM2, MUP1, NAG3, NAG4, NAT2, NAT5, NCE4, NCP1, NCR1, NDE1, NIF3, NIT2, NIT3, NPR1,
NRG1, NRM1, NRP1, NSP1, NUO1, OBPA, OFR1, OP4, OPT1, OPT3, OPT4, OPT6, OPT7, ORC1, OSM1, OSM2, OXR1, PAD1, PAP1, PCD1, PCK1, PCL1, PCL2, PCT1, PDK2,
PDR16, PDX1, PDX3, PEA2, PEP1, PEP7, PEX1, PEX11, PEX14, PEX8, PFK26, PGA10, PGA11, PGA12, PGA13, PGA18, PGA23, PGA25, PGA26, PGA38, PGA4, PGA41, PGA43, PGA48, PGA49,
PGA53, PGA61, PGA62, PGI1, PGK1, PGM2, PHM5, PHO15, PHO87, PHR2, PIKALPHA, PIL1, PIN3, PIR1, PKH2, PKH3, PLB1, PLB2, PLB4.5, PLB5, PNG2, POR1, POS5, POT1, POT1-2,
POX1-3, POX18, PPS1, PRC2, PRC3, PRD1, PRI2, PRO3, PRP13, PSA2, PSD1, PSD2, PST1, PST2, PST3, PTC4, PTC6, PXP2, PYC2, RAD1, RAD32, RAD53, RAD57, RAS1, RBE1,
RBF1, RBR1, RCH1, RCK2, RCT1, RDN18, RFG1, RGS2, RHD3, RHO2, RIB3, RIB4, RIB5, RIM15, RIM8, ROB1, ROT2, RPR1, RSN1, RTG1, RTG3, RVS162, RXT3, SAM51, SAP3,
SAP99, SBP1, SCS7, SCT1, SCW11, SDH12, SDH2, SEC20, SEC3, SEC5, SEC6, SEC65, SEC8, SEH1, SET3, SFC1, SFP1, SIN3, SIS1, SIW14, SIZ1, SKN2, SLA1, SLA2, SLD1,
KER1, SMC3, SMI1, SNF2, SNG3, SNG4, SNL1, SNT1, SOD1, SOD2, SOD4, SOD6, SOL1, SOL3, SOU1, SOU2, SPA2, SPS20, SPT20, SPT23, SRR1, SRV2, SSN6, STE4, STF2,
SUC1, SUR2, SUT1, SWE1, SWI4, TAL1, TDH3, TEC1, TES15, TFC4, TFP1, TFS1, TGL99, THI13, TKL1, TNA1, TOM1, TOS1, TPI1, TPK2, TPO3, TPS1, TPS2, TPS3, TRP1,
TRP99, TRY4, TUP1, UBP13, UCF1, UFE1, UGA1, UGA11, UGA2, UGA6, UGP1, UME7, UPC2, VAC7, VAN1, VCX1, VMA2, VMA4, VMA8, VPS13, VPS16, VPS20, VPS35, VPS70, WAL1,
WH11, WSC4, XKS1, XYL2, YAK1, YCP4, YDC1, YKE2, YOX1, YSA1, YVC1, YWP1, ZCF10, ZCF11, ZCF18, ZCF27, ZCF3, ZWF1

RNA-seq analysis - WT vs TF Deletion (indirect evidence; PMID 32817109). Strain SC5314. Condition: Grown in YPD until exponential phase at 30 ºC. Transcription factor gene deletion. Genes negatively regulated (662):
ABG1, ABP1, ACF2, ACT1, ADE17, AGE3, AGM1, AGO1, AHA1, ALG9, APA2, APC1, APE2, APL4, APL5, ARC18, ARC35, ARC40, ARE2, ARF1, ARF2, ARO8, ARP1, ARP3, ATP16,
BFA1, BFR1, BGL2, BIG1, BMH1, BNA4, BPH1, BTS1, BUD5, BUD6, BZZ1, C1_00210C_A, C1_00270W_A, C1_00420W_A, C1_00520W_A, C1_00760W_A, C1_00790W_A, C1_00810W_A, C1_00920W_A, C1_01210W_A, C1_02370C_A, C1_02380C_A, MNN44, C1_02760W_A, C1_02970W_A,
C1_03460C_A, C1_03510C_A, C1_03720C_A, C1_03750W_A, C1_04220C_A, RPN13, C1_04580C_A, C1_04860W_A, C1_04910C_A, C1_04960C_A, C1_04990C_A, C1_05250W_A, C1_05670W_A, C1_05740C_A, C1_05790W_A, C1_05950C_A, C1_06200W_A, C1_06270W_A, C1_06510C_A, C1_06700W_A, C1_06750W_A, C1_07060C_A, C1_07340W_A, C1_07840W_A, C1_08240C_A,
C1_08730W_A, C1_08800W_A, C1_09430W_A, C1_09650W_A, CUB1, C1_09980C_A, C1_10090C_A, C1_10280C_A, C1_10340W_A, C1_10810W_A, C1_10820C_A, C1_10840C_A, C1_10890C_A, C1_10920W_A, C1_11120C_A, C1_11610C_A, C1_11720W_A, C1_11730W_A, C1_11860W_A, C1_12180C_A, C1_12240C_A, C1_12250C_A, MMS2, C1_13000W_A, C1_13190W_A,
C1_13260W_A, C1_13650C_A, C1_13770C_A, APL1, C1_14310W_A, C1_14320C_A, C1_14430C_A, RPN11, C1_14470W_A, C1_14500C_A, C1_14630C_A, C2_00350W_A, C2_00760C_A, C2_00770W_A, RSC4, C2_01250W_A, C2_01530C_A, C2_02020W_A, C2_02260W_A, C2_02420C_A, SDH8, C2_02660W_A, ECS3, MUD2, C2_02930C_A,
C2_02960C_A, C2_03460C_A, C2_04490W_A, C2_05040C_A, C2_05290C_A, ECS2, C2_05560W_A, C2_05590C_A, C2_05820W_A, PPX1, C2_06770W_A, HSH49, C2_07220W_A, C2_07610C_A, C2_07650C_A, C2_08100W_A, C2_08390W_A, C2_08540C_A, C2_08620W_A, C2_08850C_A, FPK1, RPN12, C2_09480W_A, C2_09620W_A, C2_10050W_A,
C2_10670W_A, C3_00120W_A, C3_00520W_A, C3_00630W_A, C3_00640W_A, C3_01100W_A, C3_01180C_A, C3_01540W_A, C3_01720C_A, C3_01780C_A, C3_02090C_A, C3_02340W_A, WSS1, C3_03920W_A, C3_04420W_A, C3_04780C_A, C3_04810C_A, C3_04970C_A, C3_05090C_A, C3_05150W_A, C3_05290C_A, C3_05680W_A, C3_05760W_A, C3_06260C_A, C3_06280W_A,
C3_06490W_A, C3_06920W_A, C3_07110W_A, C3_07430W_A, C3_07450C_A, C3_07490W_A, C3_07540C_A, C3_07580W_A, VMA6, C4_00050W_A, C4_00070C_A, C4_00170W_A, C4_00190W_A, C4_00250W_A, C4_00380W_A, C4_00420C_A, C4_00500W_A, C4_00920C_A, C4_01020C_A, C4_01240C_A, C4_01510W_A, C4_01730C_A, C4_01800W_A, C4_01950W_A, C4_02110W_A,
PRE7, CAC1, C4_03000C_A, C4_03080W_A, C4_03200C_A, C4_03960W_A, C4_04120C_A, C4_04230W_A, C4_04330C_A, C4_04620C_A, C4_04990C_A, C4_05970W_A, NUM11, C4_06140C_A, C4_06470W_A, C4_06660W_A, C4_06690C_A, C4_07080C_A, C5_00080C_A, C5_00750C_A, C5_01090C_A, DOP1, C5_02210W_A, PRE4, SRG1,
C5_02400W_A, C5_02560C_A, C5_02640W_A, C5_02690W_A, HIR2, C5_02780W_A, C5_03170C_A, C5_03570W_A, C5_03740W_A, C5_03780C_A, C5_03940C_A, C5_03960W_A, C5_04300C_A, C5_04920C_A, C5_05200C_A, C5_05350W_A, C5_05440C_A, C6_00190W_A, C6_00210W_A, AIP5, C6_01370W_A, C6_01420C_A, C6_01950C_A, C6_01960W_A, C6_02140W_A,
C6_02190C_A, C6_02410W_A, C6_02580W_A, C6_02990W_A, C6_03430C_A, C6_03800C_A, C6_04100W_A, C6_04480C_A, C6_04650W_A, C7_00230W_A, C7_00340C_A, C7_00600C_A, C7_00910C_A, C7_01000C_A, C7_01150W_A, C7_01230C_A, C7_01480W_A, C7_01650W_A, C7_01660C_A, C7_01710W_A, C7_01720W_A, C7_02610C_A, C7_02670W_A, C7_02850W_A, C7_03160W_A,
C7_03370C_A, C7_03380W_A, C7_03480W_A, C7_03830C_A, C7_04210C_A, CAF16, CAM1-1, CBP1, CCS1, CDC10, CDC11, CDC12, CDC15, CDC19, CDC20, CDC21, CDC28, CDC3, CDC37, CDC48, CDC53, CDC6, CFL2, CHS1, CHS2,
CHS5, CHS8, CIRT4B, CLB4, CLC1, CMK2, COF1, COI1, COQ6, CPR6, CRN1, CRP1, CR_00060C_A, CR_00090C_A, CR_00310C_A, CR_00750C_A, CAB3, CR_01080W_A, CR_02300C_A, CR_02960W_A, CR_03120W_A, CR_03520C_A, CR_03860C_A, CR_03870W_A, CR_04120C_A,
CR_04230W_A, CR_04350C_A, INO80, CR_05200C_A, CR_05440W_A, CR_05500C_A, CR_05710C_A, CR_05980W_A, CR_06170W_A, CR_06270W_A, CR_06570C_A, CR_06620W_A, CR_07480W_A, CR_08050C_A, CR_08290W_A, CR_08300C_A, CR_08430W_A, CR_09010C_A, CR_09330C_A, CR_09350C_A, CR_09440C_A, CR_09490W_A, CR_10020C_A, VPS3, CSP1,
CSP2, CTA2, CTA26, CTF5, CTM1, CWH43, DAK2, DAP1, DCG1, DDC1, DOA1, DOA4, DOG1, DOS2, DOT1, DPS1-1, DSL1, DUO1, DYN1, EBP1, EBP7, EFT2, ENO1, ERG1, ERG11,
ERG13, ERG20, ERG24, ERG26, ERG28, ERG3, ERG7, ERG8, ERP5, ERV25, ERV46, ESC4, ESS1, FBA1, FET33, FET34, FGR17, FGR29, FGR51, FGR6-4, FTH1, FUM11, FUR1, GCF1, GGA2,
GIG1, GLO3, GNA1, GPM2, GRE3, GRP1, GRR1, GSP1, GUS1, GVP36, GYP1, HAP3, HAP43, HEM13, HEM14, HEM15, HEM2, HET1, HGT20, HHT2, HOM6, HRK1, HRT2, HSL1, HSP90,
HXK2, HYR1, IFF3, IFF8, IFF9, IFI3, IFR2, IHD1, IPP1, IRR1, JAB1, KAR3, KIP3, KRE1, KRE9, LAP3, LCB4, LEU4, LKH1, LPT1, LYS12, LYS142, LYS21, MAL2, MBF1,
MCA1, MCM1, MDH1-3, MDL1, MED10, MED16, MED17, MED9, MET15, MKK2, MLC1, MNN2, MNN26, MNR2, MOB1, MON2, MRP8, MSH2, MUM2, MUQ1, MVD, MYO1, MYO2, NAT4, NCP1,
NIF3, NIP100, NTF2, NTH1, NUF2, NUP82, OFD1, OFR1, OGG1, ORC1, ORF298, OSM1, OYE2, OYE23, OYE32, PCL2, PCT1, PDC11, PDI1, PDS5, PDX3, PFK1, PFK2, PFK26, PFY1,
PGA4, PGI1, PGM2, PHO113, PHO81, PHO85, PHO87, PKC1, PMM1, PMT4, PMT6, POL2, POL3, POL93, PPE1, PR26, PRD1, PRE10, PRE2, PRE8, PRK1, PRO3, PRX1, PSF2, PUP2,
PUP3, RAD16, RAD50, RAD51, RAM2, RBK1, RDI1, RET2, RFA1, RFC1, RFX1, RHD1, RHR2, RIB3, RIM1, RIM20, RNA1, RNH35, RNR1, RNR21, RNR22, RPN1, RPN2, RPN3, RPN5,
RPN7, RPN8, RPP0, RPT1, RPT2, RPT4, RPT5, RPT6, RTA2, RTA3, RTS1, RTT109, RVS162, SAC1, SBP1, SCL1, SCS7, SCT1, SDS22, SEC15, SEC18, SEC2, SEC21, SEC23, SEC24,
SEC26, SEC27, SEC6, SEC7, SEC8, SEP7, SFH5, SGT1, SGT2, SHE3, SHM2, SHP1, SHY1, SIM1, SIS1, SKP1, SLA1, SLA2, SLC1, SLD1, SMC2, SMC3, SMC4, SMF3, SMT3,
SRB1, SRB8, SRB9, SRO77, SRT1, SRV2, SSN8, STE11, STI1, SUB2, SUN41, SUP35, SYG1, SYS3, TBP1, TEF1, TEF2, TFA1, TGL99, TIP120, TIP20, TOA2, TOP2, TPD3, TPI1,
TPK2, TPM2, TPS1, TPS3, TRR1, TSA1, TSA1B, TUB1, TUB2, TUP1, UBA1, UBA4, UBC8, UBP6, UBR1, UGP1, UPC2, URA1, URA6, USO6, UTR2, VMA10, VMA2, VMA5, VPS35,
VPS4, XKS1, YKE2, YKU80, YPT1, YPT53, YRB1, YSA1, YUH2, YWP1, ZCF39, ZDS1
